Oxidative phosphorylation in Sinorhizobium medicae (strain WSM419) (Ensifer medicae)

Class: Energy metabolism

Member: Cbb3-type cytochrome c oxidase subunit FixP, gene fixP (Smed_5932), UniProt A6ULU4
  Cofactors: heme c
  Location: Cell inner membrane; Single-pass membrane protein
  Function: C-type cytochrome. Part of the cbb3-type cytochrome c oxidase complex. FixP subunit is required for transferring electrons from donor cytochrome c via its heme groups to FixO subunit. From there, electrons are shuttled to the catalytic binuclear center of FixN subunit where oxygen reduction takes place. The complex also functions as a proton pump (By similarity).
  Evidence for the pathway: by similarity
